PsrA regulon
Cupriavidus taiwanensis, RegPrecise 3

Biological process: Fatty acid degradation
Effector: Oleate
Regulator family: TetR
Regulator locus tag: RALTA_A3194
Regulog: PsrA - Ralstonia
Regulator type: Transcription factor
Regulation mode: repressor
Size: 6 genes in 2 operons
Method: comparative genomics reconstruction; positions are relative to the first gene's start codon

Regulated operons:
Operon fabH-fabD-fabG-acpP-fabF
  Site: CATCAAACGCGGGTATGATG at -201 (score 2.5)
  fabH (RALTA_A2072): 3-oxoacyl-[acyl-carrier-protein] synthase, KASIII (EC 2.3.1.41)
  fabD (RALTA_A2071): Malonyl CoA-acyl carrier protein transacylase (EC 2.3.1.39)
  fabG (RALTA_A2070): 3-oxoacyl-[acyl-carrier protein] reductase (EC 1.1.1.100)
  acpP (RALTA_A2069): Acyl carrier protein
  fabF (RALTA_A2067): 3-oxoacyl-[acyl-carrier-protein] synthase, KASII (EC 2.3.1.41)
Operon psrA
  Site: CTTCGTACAGCTGTTTCAAG at -105 (score 4)
  psrA (RALTA_A3194): Transcriptional regulator for fatty acid degradation PsrA, TetR family
